Events in order:
1. Key event: Decreased, GnRH pulsatility/release in hypothalamus [cellular level]
2. Key event: prolonged, estrus cycle [individual level]
3. Key event: Increased, latency period [individual level]
4. Key event: Decreased, LH Surge from anterior pituitary [cellular level]
5. Key event: Increased, circulating estrogen levels [organ level]
6. Key event: Increased, prolactin exposure [tissue level]
7. Key event: interruption, Ovulation [individual level]
8. Key event: Hyperplasia, Mammary gland [tissue level]
9. Adverse outcome: Increased, Adenomas/carcinomas (mammary) [tissue level]

Causal links:
- Decreased, GnRH pulsatility/release in hypothalamus leads to Decreased, LH Surge from anterior pituitary (adjacent, evidence high)
- prolonged, estrus cycle leads to Increased, circulating estrogen levels (adjacent, evidence high)
- prolonged, estrus cycle leads to Increased, prolactin exposure (adjacent, evidence moderate)
- Decreased, LH Surge from anterior pituitary leads to interruption, Ovulation (adjacent, evidence high)
- Increased, prolactin exposure leads to Hyperplasia, Mammary gland (adjacent, evidence high)
- Increased, latency period leads to Increased, Adenomas/carcinomas (mammary) (non-adjacent, evidence moderate)
- Decreased, LH Surge from anterior pituitary leads to prolonged, estrus cycle (non-adjacent, evidence high)
- Increased, circulating estrogen levels leads to Hyperplasia, Mammary gland (non-adjacent, evidence high)
- Hyperplasia, Mammary gland leads to Increased, latency period (non-adjacent, evidence high)
- Hyperplasia, Mammary gland leads to Increased, Adenomas/carcinomas (mammary) (non-adjacent, evidence high)

Prototypical stressors: atrazine (CAS 1912-24-9)

Taxa (evidence): SD rat (high)
Sex: Female (high)

Name: GnRH pulse disruption leading to mammary adenomas and carcinomas in the SD rat.
Adverse outcome pathway 168, AOP-Wiki. Short name: GnRH pulse disruption and mammary tumors.

Abstract:
This putative adverse outcome pathway (AOP) outlines potential key events leading to a tumor outcome in standard carcinogenicity models. This information is based largely on modes of action described previously in cited literature sources and is intended as a resource template for AOP development and data organization. Presentation in this Wiki does not indicate EPA acceptance of a particular pathway for a given reference agent, only that the information has been proposed in some manner. In addition, this putative AOP relates to the model species indicated and does not directly address issues of human relevance.

References:
1. Meek, B., Renwick, A., Sonich-Mullin, C., and International Programme on Chemical, S. (2003a). Practical application of kinetic data in risk assessment--an IPCS initiative. Toxicology letters 138(1-2), 151-60.
2. Meek, M. E., Bucher, J. R., Cohen, S. M., Dellarco, V., Hill, R. N., Lehman-McKeeman, L. D., Longfellow, D. G., Pastoor, T., Seed, J., and Patton, D. E. (2003b). A framework for human relevance analysis of information on carcinogenic modes of action. Critical reviews in toxicology 33(6), 591-653, 10.1080/713608373.
3. Rudmann, D., Cardiff, R., Chouinard, L., Goodman, D., Kuttler, K., Marxfeld, H., Molinolo, A., Treumann, S., Yoshizawa, K., Inhand Mammary, Z. s. P., and Clitoral Gland Organ Working, G. (2012). Proliferative and nonproliferative lesions of the rat and mouse mammary, Zymbal's, preputial, and clitoral glands. Toxicologic pathology 40(6 Suppl), 7S-39S, 10.1177/0192623312454242.
4. Simpkins, J. W., Swenberg, J. A., Weiss, N., Brusick, D., Eldridge, J. C., Stevens, J. T., Handa, R. J., Hovey, R. C., Plant, T. M., Pastoor, T. P., and Breckenridge, C. B. (2011). Atrazine and breast cancer: a framework assessment of the toxicological and epidemiological evidence. Toxicological sciences : an official journal of the Society of Toxicology 123(2), 441-59, 10.1093/toxsci/kfr176.